Slc25a11 (MGI:MGI:1915113)
GO-CAM causal activity model. Organism: Mus musculus.

Other statements:
- Slc25a11 (located in mitochondrial inner membrane) [PMID 12865426]
- Slc25a11 (located in mitochondrion (part of brain)) [PMID 14651853]
- Slc25a11 (located in mitochondrion (part of heart)) [PMID 14651853]
- Slc25a11 (located in mitochondrion (part of liver)) [PMID 14651853]
- Slc25a11 (located in mitochondrion (part of metanephros)) [PMID 14651853]
- Slc25a11 (located in mitochondrion) [PMID 18614015]